Endocytic lysosomal uptake leading to liver fibrosis (part 2 of 2)
KE4->KE5 | Empirical support of the KER between KE4 and KE5 is high. The exposure of mice to FliCind strain S. Typhimurium triggered a significant neutrophil influx in the spleen of wild-type mice, but not of Il1b−/−Il18−/− mice (Jorgensen et al., 2016). It was shown that exposure of cells to IL-1β, TNF-α, and IFN-γ resulted in the induction of RANTES mRNA and protein (Ortiz et al., 1996; Miyamoto et al., 2000). Intradermal injection of RANTES induces a potent T-lymphocyte and eosinophils recruitment (Fahy et al., 2001; Beck et al., 1997). Intradermal administration of MIP-1a resulted in the accumulation of monocytes, lymphocytes, eosinophils, and the recruitment of neutrophils (Lee et al., 2000). The number of white blood cells, monocytes, and neutrophils were increased in cord blood after 6 days of IL-1α exposure (Nikiforou et al., 2016).
KE5->KE6 | Empirical support of the KER between KE5 and KE6 is moderate. Karlmark et al., 2009 found that intrahepatic CD11bF4/80 monocyte-derived cells and liver resident macrophages produce TGF-β1 and thereby directly activate HSCs. It was proven that the treatment of cultured hepatic cells with TGF-β1 increased type I pro-collagen mRNA levels (Czaja et al., 1989).
KE6->KE7 | Empirical support of the KER between KE6 and KE7 is moderate. It is difficult to stimulate sufficient collagen production and its incorporation into a pericellular matrix in vitro. Because of that analytical methods have focused on the measurement of pro-collagen secreted into culture medium or measurement of α-smooth muscle actin (α-SMA) expression, a marker of fibroblast activation. In primary culture, HSCs from normal liver begin to express α-SMA coincident with culture-induced activation (Rockey et al., 1992; Chen and Raghunath, 2009).
KE7->AO | Empirical support of the KER between KE7 and AO is high. There is a smooth transition from collagen accumulation to liver fibrosis without a definite threshold with plenty in vivo evidence (Poynard et al., 1997; Bataller and Brenner, 2005; Rockey and Friedman, 2006; Brancatelli et al., 2009; Lee and Friedman, 2011).

Quantitative considerations:
The quantitative understanding of the AOP is low, as there is a lack of quantitative data on the dose-response relationship. Further research efforts should be made in this direction to improve the quantitative understanding of the present AOP.

References:
Alarifi S, Ali D, Al-Doaiss AA, Ali BA, Ahmed M, Al-Khedhairy AA. Histologic and apoptotic changes induced by titanium dioxide nanoparticles in the livers of rats. Int. J. Nanomedicine (2013) 8:3937–43.
Anan A, Baskin-Bey ES, Bronk SF, Werneburg NW, Shah VH, Gores GJ. Proteasome inhibition induces hepatic stellate cell apoptosis. Hepatology (2006) 43(2): 335-344.
Andersson U, Wang H, Palmblad K, Aveberger AC, Bloom O, Erlandsson-Harris H, Janson A, Kokkola R, Zhang M, Yang H, Tracey KJ. High mobility group 1 protein (HMG-1) stimulates proinflammatory cytokine synthesis in human monocytes. J. Exp. Med. (2000) 192:565–70.
Ashoor R, Yafawi R, Jessen B, Lu S. The Contribution of Lysosomotropism to Autophagy Perturbation. (2013) PLoS ONE 8(11): e82481.
Bataller R, Brenner DA. Liver Fibrosis. J.Clin. Invest. (2005) 115(2):209-218.
Beck LA, Dalke S, Leiferman KM, Bickel CA, Hamilton R, Rosen H, Bochner BS, Schleimer RP. Cutaneous injection of RANTES causes eosinophil recruitment: comparison of nonallergic and allergic human subjects. J. Immunol. (1997) 159:2962–2972.
Bell CW, Jiang W, Reich CF, Pisetsky DS. The extracellular release of HMGB1 during apoptotic cell death. Am. J. Physiol. Cell. Physiol. (2006) 291(6): C1318–C1325.
Benyon RC, Arthur MJ (2001), Extracellular matrix degradation and the role of stellate cells. Semin. Liver Dis. (2001) 21(3):373-384.
Bleul CC, Fuhlbrigge RC, Casasnovas JM, Aiuti A, Springer TA. A highly efficacious lymphocyte chemoattractant, stromal cell-derived factor 1 (SDF-1). J. Exp. Med. (1996) 184(3): 1101–1109.
Boya P, Andreau K, Poncet D, Zamzami N, Perfettini JL, Metivier D, Ojcius DM, Jäättelä M, Kroemer G. Lysosomal membrane permeabilization induces cell death in a mitochondrion-dependent fashion. J. Exp. Med. (2003) 197:1323–1334.
Brancatelli G, Baron RL, Federle MP, Sparacia G, Pealer K. Focal confluent fibrosis in cirrhotic liver: natural history studied with serial CT. AJR Am. J. Roentgenol. (2009) 192 (5): 1341-1347.
Brenner D, Mak TW. Mitochondrial cell death effectors. Curr. Opin. Cell. Biol. (2009) 21(6): 871–877.
Bursch W. The autophagosomal-lysosomal compartment in programmed cell death. Cell Death Differ. (2001) 8(6):569-81
Carr MW, Alon R, Springer TA. The C-C chemokine MCP-1 differentially modulates the avidity of beta 1 and beta 2 integrins on T lymphocytes. Immunity (1996) 4: 179–187.
Chang W, Yang M, Song L, Shen K, Wang H, Gao X, Li M, Niu W, Qin X. Isolation and culture of hepatic stellate cells from mouse liver. Acta Biochim. Biophys. Sin. (Shanghai). (2014) 46(4):291-8.
Chaudhry Q, Scotter M, Blackburn J, Ross B, Boxall A, Castle L, Aitken R, Watkins R. Applications and implications of nanotechnologies for the food sector. Food Addit. Contam. Part A. Chem. Anal. Control Expo. Risk. Assess. (2008) 25:241–58.
Chen CJ, Kono H, Golenbock D, Reed G, Akira S, Rock KL. Identification of a key pathway required for the sterile inflammatory response triggered by dying cells. Nat. Med. (2007) 13:851–856.
Chen J, Dong X, Zhao J, Tang G. In vivo acute toxicity of titanium dioxide nanoparticles to mice after intraperitioneal injection. J. Appl. Toxicol. (2009) 29:330–7.
Chen C, Raghunath M. Focus on collagen: in vitro systems to study fibrogenesis and antifibrosis state of the art. Fibrogenesis Tissue Repair (2009) 15 (2):7.
Cho W-S, Duffin R, Howie SEM, Scotton CJ, Wallace WAH, Macnee W, Bradley M, Megson IL, Donaldson K. Progressive severe lung injury by zinc oxide nanoparticles; the role of Zn2+ dissolution inside lysosomes. Part. Fibre Toxicol. (2011) 8:27.
Cho W-S, Duffin R, Thielbeer F, Bradley M, Megson IL, MacNee W, Poland CA, Tran CL, Donaldson K. Zeta potential and solubility to toxic ions as mechanisms of lung inflammation caused by metal/metal oxide nanoparticles. Toxicol. Sci. (2012) 126:469–477.
Cirman T, Orešić K, Mazovec GD, Turk V, Reed JC, Myers RM, Salvesen GS, Turk B. Selective disruption of lysosomes in HeLa cells triggers apoptosis mediated by cleavage of Bid by multiple papain-like lysosomal cathepsins, J. Biol. Chem. (2004) 279: 3578–3587.
Clarke MCH, Talib S, Fig NL, Bennet MR. Vascular Smooth Muscle Cell Apoptosis Induces Interleukin-1–Directed Inflammation, Effects of Hyperlipidemia-Mediated Inhibition of Phagocytosis. Circ. Res. (2010) 106(2): 363–372.
Cui Y, Liu H, Zhou M, Duan Y, Li N, Gong X, Hu R, Hong M, Hong F. Signaling pathway of inflammatory responses in the mouse liver caused by TiO2 nanoparticles. J. Biomed. Mater. Res. A. (2011) 96:221–9.
Cullen SP, Henry CM, Kearney CJ, Logue SE, Feoktistova M, Tynan GA, Lavelle EC, Leverkus M, Martin SJ. Fas/CD95-induced chemokines can serve as "find-me" signals for apoptotic cells. Mol. Cell. (2013) 49(6):1034-48.
Czaja MJ, Weiner FR, Flanders KC, Giambrone MA, Wind R, Biempica L, Zern MA. (1989), In vitro and in vivo association of transforming growth factor-beta 1 with hepatic fibrosis. J. Cell. Biol. (1989) 108(6): 2477-2482.
Dalton SR, Lee SM, King RN, Nanji AA, Kharbanda KK, Casey CA, McVicker BL. Carbon tetrachloride-induced liver damage in asialoglycoprotein receptor-deficient mice. Biochem. Pharmacol. (2009) 77(7): 1283-1290.
Decaris ML, Emson CL, Li K, Gatmaitan M, Luo F, Cattin J, Nakamura C, Holmes WE, Angel TE, Peters MG, Turner SM, Hellerstein MK. Turnover rates of hepatic collagen and circulating collagen- associated proteins in humans with chronic liver disease. PLoS One (2015) 10 (4) e0123311.
Dekkers S, Krystek P, Peters RJB, Lankveld DPK, Bokkers BGH, van Hoeven-Arentzen PH, Bouwmeester H, Oomen AG. Presence and risks of nanosilica in food products. Nanotoxicology (2011) 5:393–405.
Duan Y, Liu J, Ma L, Li N, Liu H, Wang J, Zheng L, Liu C, Wang X, Zhao X, Yan J, Wang S, Wang H, Zhang X, Hong F. Toxicological characteristics of nanoparticulate anatase titanium dioxide in mice. Biomaterials (2010) 31:894–9.
Duffield JS, Forbes SJ, Constandinou CM, Clay S, Partolina M, Vuthoori S, Wu S, Lang R, Iredale JP. Selective depletion of macrophages reveals distinct, opposing roles during liver injury and repair. J. Clin. Invest. (2005) 115:56-65.
Dooley S, Hamzavi J, Breitkopf K, Wiercinska E, Said HM, Lorenzen J, Ten Dijke P, Gressner AM. Smad7 prevents activation of hepatic stellate cells and liver fibrosis in rats. Gastroenterology (2003) 125: 178–191.
Elmore S. Apoptosis: a review of programmed cell death. Toxicol Pathol. (2007) 35(4):495-516.
Fahy O, Porte H, Sénéchal S, Vorng H, McEuen AR, Buckley MG, Walls AF, Wallaert B, Tonnel AB, Tsicopoulos A. Chemokine-induced cutaneous inflammatory cell infiltration in a model of Hu-PBMC-SCID mice grafted with human skin. Am. J. Pathol. (2001) 158(3):1053-63.
Faouzi S, Burckhardt BE, Hanson JC, Campe CB, Schrum LW, Rippe RA, Maher JJ. Anti-Fas induces hepatic chemokines and promotes inflammation by an NF-B-independent, caspase-3-dependent pathway. J. Biol. Chem. (2001) 276:49077-49082.
Ferrari D, Chiozzi P, Falzoni S, Dal Suino M, Melchiorri L, Baricordi OR, Di Virgilio F. Extracellular ATP triggers IL- 1 beta release by activating the purinergic P2Z receptor of human macrophages. J. Immunol. (1997) 159:1451–1458.
Ferrari D, Pizzirani C, Adinolfi E, Lemoli RM, Curti A, Idzko M, Panther E, Di Virgilio F. The P2X7 receptor: a key player in IL-1 processing and release. J. Immunol. (2006) 176:3877–3883.
Friedman SL. Hepatic Fibrosis-Role of Hepatic Stellate Cell Activation, Med. Gen. Med.(2002) 4(3):27.
Friedman SL. Mechanisms of Hepatic Fibrogenesis. Gastroenterology (2008) 134(6): 1655–1669.
Gäbele E, Froh M, Arteel GE, Uesugi T, Hellerbrand C, Schölmerich J, Brenner DA, Thurman RG, Rippeb RA. TNFalpha is required for cholestasis-induced liver fibrosis in the mouse. Biochem. Biophys. Res. Commun. (2008) 378(3):348-53.
George J, Roulot D, Koteliansky VE, Bissell DM. In vivo inhibition of rat stellate cell activation by soluble transforming growth factor beta type II receptor: a potential new therapy for hepatic fibrosis. Proc. Natl. Acad. Sci. (1999) 96(22): 12719-12724.
Geraets L, Oomen AG, Schroeter JD, Coleman VA, Cassee FR. Tissue distribution of inhaled micro- and nano-sized cerium oxide particles in rats: results from a 28-day exposure study. Toxicol. Sci. (2012) 127:463–73.
Giordano G, White CC, Mohar I, Kavanagh TJ, Costa LG. Glutathione levels modulate domoic acid-induced apoptosis in mouse cerebellar granule cells. Toxicol. Sci. (2007) 100: 433-444.
Giordano G, Li L, White CC, Farin FM, Wilkerson HW, Kavanagh TJ, Costa LG. Muscarinic receptors prevent oxidative stress-mediated apoptosis induced by domoic acid in mouse cerebellar granule cells. J. Neurochem. (2009) 109: 525-538.
Gressner AM, Weiskirchen R, Breitkopf K, Dooley S. Roles of TGF-β in hepatic fibrosis. Front. Biosci. (2002) 7: d793–807.
Gross A, Yin XM, Wang K, Wei MC, Jockel J, Milliman C, Erdjument-Bromage H, Tempst P, Korsmeyer SJ. Caspase cleaved BID targets mitochondrial and is required for cytochrome c release, while BCL-XL prevents this release but not tumor necrosis factor-R1/Fas death. J. Biol. Chem. (1999) 274: 1156 -1163.
Guicciardi ME, Deussing J, Miyoshi H, Bronk SF, Svingen PA, Peters C, Kaufmann SH, Gores GJ. Cathepsin B contributes to TNF-alpha-mediated hepatocyte apoptosis by promoting mitochondrial release of cytochrome c. J. Clin. Invest. (2000) 106:1127–1137.
Guicciardi ME, Leist M, Gores GJ. Lysosomes in cell death. Oncogene. (2004) 23(16):2881-90.
Guo J, Friedman SL. Hepatic fibrogenesis. Semin. Liver. Dis. (2007) 27(4): 413-426.
Hamacher-Brady A, Stein HA, Turschner S, Toegel I, Mora R, Jennewein N, Efferth T, Eils R, Brady NR. Artesunate activates mitochondrial apoptosis in breast cancer cells via iron-catalyzed lysosomal reactive oxygen species production. J. Biol. Chem. (2011) 286(8):6587-601.
Hamdy N, El-Demerdash E. New therapeutic aspect for carvedilol: antifibrotic effects of carvedilol in chronic carbon tetrachloride-induced liver damage. Toxicol. Appl. Pharmacol. (2012) 261(3): 292-299.
Heymann F, Tacke F. Immunology in the liver–from homeostasis to disease. Nat. Rev. Gastroenterol. Hepatol. (2016) 13: 88–110.
Imamura M, Ogawa T, Sasaguri Y, Chayama K, Ueno H. Suppression of macrophage infiltration inhibits activation of hepatic stellate cells and liver fibrogenesis in rats. Gastroenterology (2005) 128:138-146.
Jaeschke H. Inflammation in response to hepatocellular apoptosis. Hepatology. (2002) 35(4):964-966.
Jaeschke H, Gores GJ, Cederbaum AI, Hinson JA, Pessayre D, Lemasters JJ. Mechanisms of hepatotoxicity. Toxicological Sciences (2002) 65(2): 166–176.
Johnston HJ, Hutchison G, Christensen FM, Peters S, Hankin S, Stone V. A review of the in vivo and in vitro toxicity of silver and gold particulates: particle attributes and biological mechanisms responsible for the observed toxicity. Crit. Rev. Toxicol. (2010) 40:328–46.
Jorgensen I, Lopez JP, Laufer SA, Miao EA. IL-1β, IL-18, and eicosanoids promote neutrophil recruitment to pore-induced intracellular traps following pyroptosis. Eur. J. Immunol. (2016) 46(12): 2761–2766.
Jung M, Lee J, Seo H-Y, Lim JS, Kim E-K. Cathepsin Inhibition-Induced Lysosomal Dysfunction Enhances Pancreatic Beta-Cell Apoptosis in High Glucose. PLoS ONE. (2015) 10(1):e011697.
Jürgensmeier JM, Xie Z, Deveraux Q, Ellerby L, Bredesen D, Reed JC. Bax directly induces release of cytochrome c from isolated mitochondria. Proc. Natl. Acad. Sci. U S A. (1998) 95(9): 4997–5002.
Kagedal K, Zhao M, Svensson I, Brunk UT. Sphingosine-induced apoptosis is dependent on lysosomal proteases. The Biochemical journal. (2001) 359: 335-43.
Karlmark KR, Wasmuth HE, Trautwein C, Tacke F. Chemokine-directed immune cell infiltration in acute and chronic liver disease. Expert. Rev. Gastroenterol. Hepatol. (2008) 2:233-242.
Kermanizadeh A: Engineered Nanomaterial Impact in the Liver following Exposure via an Intravenous Route–The Role of Polymorphonuclear Leukocytes and Gene Expression in the Organ. J. Nanomed. Nanotechnol. (2012) 04:1–7.
Kershenobich Stalnikowitz D, Weisssbrod AB. Liver Fibrosis and Inflammation. A Review, Annals of Hepatology (2003) 2(4): 159-163.
Kermanizadeh A, Gaiser BK, Johnston H, Brown DM, Stone V. Toxicological effect of engineered nanomaterials on the liver. Br. J. Pharmacol. (2014) 171(17):3980-7.
Kisseleva T, Brenner DA. (2008), Mechanisms of Fibrogenesis. Exp. Biol. Med. (2008) 233(2):109-122.
Kolios G, Valatas V, Kouroumalis E. Role of Kupffer cells in the pathogenesis of liver disease. World J.Gastroenterol. (2006) 12(46): 7413-7420.
Kong XY, Nesset CK, Damme M, Løberg EM, Lübke T, Mæhlen J, Andersson KB, Lorenzo PI, Roos N, Thoresen GH, Rustan AC, Kase ET, Eskild W. Loss of lysosomal membrane protein NCU-G1 in mice results in spontaneous liver fibrosis with accumulation of lipofuscin and iron in Kupffer cells. Disease models & mechanisms (2014) 7(3): 351-62.
Kono H, Karmarkar D, Iwakura Y, Rock KL. Identification of the cellular sensor that stimulates the inflammatory response to sterile cell death. J. Immunol. (2010) 184(8):4470-8.
Kubota C, Torii S, Hou N, Saito N, Yoshimoto Y, Imai H, Takeuchi T. Constitutive reactive oxygen species generation from autophagosome/lysosome in neuronal oxidative toxicity. J. Biol. Chem. (2010) 285(1):667-74.
Lee SC, Brummet ME, Shahabuddin S, Woodworth TG, Georas SN, Leiferman KM, Gilman SC, Stellato C, Gladue RP, Schleimer RP, Beck LA. Cutaneous injection of human subjects with macrophage inflammatory protein-1 alpha induces significant recruitment of neutrophils and monocytes. J. Immunol. (2000) 164: 3392-3401.
Lee William M. Drug- induced hepatotoxicity. N. Engl. J. Med. (2003) 349(5): 474-485.
Lee PY, Li Y, Kumagai Y, Xu Y, Weinstein JS, Kellner ES, Nacionales DC, Butfiloski EJ, van Rooijen N, Akira S, Sobel ES, Satoh M, Reeves WH. Type I Interferon Modulates Monocyte Recruitment and Maturation in Chronic Inflammation. Am. J. Pathol. (2009) 175(5): 2023–2033.
Lee UE, Friedman SL. Mechanisms of Hepatic Fibrogenesis. Best Pract. Res. Clin. Gastroenterol. (2011) 25(2): 195-206.
Leist M, Single B, Castoldi AF, Kuhnle S, Nicotera P. Intracellular adenosine triphosphate (ATP) concentration: a switch in the decision between apoptosis and necrosis. J. Exp. Med. (1997) 185: 1481−1486.
Leung TM, Tipoe GL, Liong EC, Lau TY, Fung ML, Nanji AA. Endothelial nitric oxide synthase is a critical factor in experimental liver fibrosis. Int. J. Exp. Pathol. (2008) 89(4):241-50.
Li J, Wang H, Mason JM, Levine J, Yu M, Ulloa L, Czura CJ, Tracey KJ, Yang H. Recombinant HMGB1 with cytokine-stimulating activity. J. Immunol. Methods. (2004) 289:211–23.
Li JT, Liao ZX, Ping J, Xu D, Wang H. Molecular mechanism of hepatic stellate cell activation and antifibrotic therapeutic strategies. J. Gastroenterol. (2008) 43(6):419–428.
Li L, Zongqiang H, Wen L, Mingdao H, JIanghua R, Peng C, Qiangming S. Establishment of a standardized liver fibrosis model with different pathological stages in rats. Gastroenterol. Res. Pract. (2012) Article ID 560345.
Liedtke C, Luedde T, Sauerbruch T, Scholten D, Streetz K, Tacke F, Tolba R, Trautwein C, Trebicka J, Weiskirchen R. Experimental liver fibrosis research: update on animal models, legal issues and translational aspects. Fibrogenesis Tissue Repair (2013) 6(1):19.
Lim YS, Kim WR. The global impact of hepatic fibrosis and end-stage liver disease. Clin. Liver Dis. (2008) 12:733–746
Limana F, Germani A, Zacheo A, Kajstura J, Di Carlo A, Borsellino G, Leoni O, Palumbo R, Battistini L, Rastaldo R, Müller S, Pompilio G, Anversa P, Bianchi ME, Capogrossi MC. Exogenous high-mobility group box 1 protein induces myocardial regeneration after infarction via enhanced cardiac C-kit+ cell proliferation and differentiation. Circ. Res. (2005) 97(8): e73–e83
Liu H, Ma L, Zhao J, Liu J, Yan J, Ruan J, Hong F. Biochemical toxicity of nano-anatase TiO2 particles in mice. Biol. Trace Elem. Res. (2009) 129:170–80.
Liu H, Ma L, Liu J, Zhao J, Yan J, Hong F. Toxicity of nano-anatase TiO2 to mice: Liver injury, oxidative stress. Toxicol. Environ. Chem. (2010) 92:175–186.
Lloyd A, Oppenheim J, Kelvin D, Taub D. Chemokines regulate T cell adherence to recombinant adhesion molecules and extracellular matrix proteins. J. Immunol. (1996) 156: 932–938.
Loos C, Syrovets T, Musyanovych A, Mailänder V, Landfester K, Nienhaus GU, Simmet T. Functionalized polystyrene nanoparticles as a platform for studying bio-nano interactions. Beilstein. J. Nanotechnol. (2014) 5:2403-12.
López-Novoa JM, Nieto MA. Inflammation and EMT: an alliance towards organ fibrosis and cancer progression. EMBO Mol. Med. (2009) 1(6-7): 303–314.
Lu J, Wu DM, Zheng YL, Hu B, Cheng W, Zhang ZF. Purple sweet potato color attenuates domoic acid-induced cognitive deficits by promoting estrogen receptor-α-mediated mitochondrial biogenesis signaling in mice. Free Radic. Biol. Med. (2012) 52(3): 646-59.
Lu TH, Su CC, Tang FC, Chen CH, Yen CC, Fang KM, Lee KL, Hung DZ, Chen YW. Chloroacetic acid triggers apoptosis in neuronal cells via a reactive oxygen species-induced endoplasmic reticulum stress signaling pathway. Chem. Biol. Interact. (2014) 225: 1-12.
Luckey SW, Petersen DR. Activation of Kupffer cells during the course of carbon tetrachloride-induced liver injury and fibrosis in rats. Exp. Mol. Pathol. (2001) 71(3): 226-240.
Luo X, Budihardjo I, Zou H, Slaughter C, Wang X. Bid, aBcl2 interacting protein, mediates cytochrome c release from mitochondria in response to activation of cell surface death receptors. Cell (1998) 94: 481 - 490.
Ma L, Zhao J, Wang J, Liu J, Duan Y, Liu H, Li N, Yan J, Ruan J, Wang H, Hong F. The Acute Liver Injury in Mice Caused by Nano-Anatase TiO2. Nanoscale Res. Lett. (2009) 4:1275–85.
Malhi H, Gores GJ. Cellular and molecular mechanisms of liver injury. Gastroenterology (2008) 134(6):1641-54.
McColl SR, Clark-Lewis C. Inhibition of Murine Neutrophil Recruitment In Vivo by CXC Chemokine Receptor Antagonists. J. Immunol. (1999) 163(5): 2829-2835.
McHedlidze T, Waldner M, Zopf S, Walker J, Rankin AL, Schuchmann M, Voehringer D, McKenzie AN, Neurath MF, Pflanz S, Wirtz S. Interleukin-33-dependent innate lymphoid cells mediate hepatic fibrosis. Immunity (2013) 39: 357–371.
Milani, S. et al. Differential expression of matrix-metalloproteinase-1 and -2 genes in normal and fibrotic human liver. Am. J. Pathol. (1994) 144(3): 528-537.
Miyamoto NG, Medburry PS, Hesselgesser J, Boehlk S, Nelson PJ, Krensky AM, Perez HD. Interleukin-1b induction of the chemokine RANTES promoter in the human astrocytoma line CH235 requires both constitutive and inducible transcription factors. J. Neuroimmunol. (2000) 105:78.
Nan YM, Kong LB, Ren WG,Wang RQ, Du JH, Wen-Cong L, Zhao SX, Zhang YG, Wu WJ, Di HL, Li Y, Yu J. Activation of peroxisome proliferator activated receptor alpha ameliorates ethanol mediated liver fibrosis in mice. Lipids Health Dis. (2013) 12:11.
Narumi S, Wyner L, Stoler MH, Tannenbaum CS, Hamilton TA. Tissue-specific expression of murine IP-10 mRNA following systemic treatment with interferon g. J. Leukoc. Biol. (1992) 52:27.
Natajaran SK, Thomas S, Ramamoorthy P, Basivireddy J, Pulimood AB, Ramachandran A, Balasubramanian KA. Oxidative stress in the development of liver cirrhosis: a comparison of two different experimental models. J. Gastroenterol. Hepatol. (2006) 21(6): 947-957.
Nicotera P, Leist M, Ferrando-May E. Intracellular ATP, a switch in the decision between apoptosis and necrosis. Toxicol. Lett. (1998) 102-103: 139-142.
Nikiforou M, Kemp MW, van Gorp RH, Saito M, Newnham JP, Reynaert NL, Janssen LEW, Jobe AH, Kallapur SG, Kramer BW, Wolfs TG. Selective IL-1α exposure to the fetal gut, lung, and chorioamnion/skin causes intestinal inflammatory and developmental changes in fetal sheep. Lab. Invest. (2016) 96(1): 69–80.
Ono K, Kim SO, Han J. Susceptibility of lysosomes to rupture is a determinant for plasma membrane disruption in tumor necrosis factor alpha-induced cell death. Mol. Cell. Biol. (2003) 23: 665-76.
Ortiz BD, Krensky AM, Nelson PJ. Kinetics of transcription factors regulating the RANTES chemokine gene reveal a developmental switch in nuclear events during T-lymphocyte maturation. Mol. Cell. Biol. (1996) 16:202.
Ouedraogo G, Morliere P, Maziere C, Maziere JC, Santus R. Alteration of the Endocytotic Pathway by Photosensitization with Fluoroquinolones. Photochemistry and Photobiology, (2000) 72(4): 458–463.
Poynard T, Bedossa P, Opolon P. Natural history of liver fibrosis progression in patients with chronic hepatitis C. The OBSVIRC, METAVIR, CLINIVIR, and DOSVIRC groups, Lancet. (1997) 349(9055) :825-832.
Pradere JP, Kluwe J, De Minicis S, Jiao JJ, Gwak GY, Dapito DH, Jang MK, Guenther ND, Mederacke I, Friedman R, Dragomir AC, Aloman C, Schwabe RF. Hepatic macrophages but not dendritic cells contribute to liver fibrosis by promoting the survival of activated hepatic stellate cells in mice. Hepatology (2013) 58:1461–1473.
Ramachandran R, Kakar S. Histological patterns in drug-induced liver disease. J. Clin. Pathol. (2009) 62(6): 481-492.
Reeves HL, Dack CL, Peak M, Burt AD, Day CP. Stress-activated protein kinases in the activation of rat hepatic stellate cells in culture. J. Hepatol. (2000) 32: 465-472.
Reiners J, Caruso J, Mathieu P, Chelladurai B, Yin X-M, Kessel D. Release of cytochrome c and activation of pro-caspase-9 following lysosomal photodamage involves bid cleavage. Cell death and differentiation. (2002) 9(9):934-944.
Repnik U, Stoka V, Turk V, Turk B. Lysosomes and lysosomal cathepsins in cell death. Biochim. Biophys. Acta. (2012) 1824(1):22-33.
Repnik U, Borg Distefano M, Speth MT, Ng MYW, Progida C, Hoflack B, Gruenberg J, Griffiths G. L-leucyl-L-leucine methyl ester does not release cysteine cathepsins to the cytosol but inactivates them in transiently permeabilized lysosomes. J. Cell Sci. (2017) 130: 3124–3140.
Richter C, Schweizer M, Cossarizza A, Franceschi C. Control of apoptosis by the cellular ATP level. FEBS Lett. (1996) 378: 107-110.
Roberg K, Johansson U, Ollinger K. Lysosomal release of cathepsin D precedes relocation of cytochrome c and loss of mitochondrial transmembrane potential during apoptosis induced by oxidative stress. Free Radic. Biol. Med. (1999) 27(11-12): 1228–1237.
Roberg K, Kagedal K, Ollinger K. Microinjection of cathepsin d induces caspase-dependent apoptosis in fibroblasts. Am. J. Pathol. (2002) 161:89–96.
Rockey DC, Boyles JK, Gabbiani G, Friedman SL. Rat hepatic lipocytes express smooth muscle actin upon activation in vivo and in culture. J. Submicrosc. Cytol. Pathol. (1992) 24(2):193-203.
Rockey DC, Friedman SL. Hepatic fibrosis and cirrhosis, Zakim and Boyer's Hepatology (2006)5:87-109.
Rouhiainen A, Tumova S, Valmu L, Kalkkinen N, Rauvala H. Analysis of proinflammatory activity of highly purified eukaryotic recombinant HMGB1 (amphoterin). J. Leukoc. Biol. (2007) 81:49–58.
Safadi R, Friedman SL. Hepatic fibrosis--role of hepatic stellate cell activation. Med. Gen. Med. (2002) 4(3): 27.
Santibañez JF, Quintanilla M, Bernabeu C. TGF-β/TGF-β receptor system and its role in physiological and pathological conditions. Clin. Sci. (Lond) (2011) 121(6): 233-251.
Scaffidi P, Misteli T, Bianchi ME. Release of chromatin protein HMGB1 by necrotic cells triggers inflammation. Nature (2002) 418:191–5.
Schwarz M, Jandová K, Struk I, Marešová D, Pokorný J, Riljak V. Low dose domoic acid influences spontaneous behavior in adult rats. Physiol. Res. (2014) 63: 369-76.
Seki E, De Minicis S, Osterreicher CH, Kluwe J, Osawa Y, Brenner DA, Schwabe RF. TLR4 enhances TGF-beta signaling and hepatic fibrosis. Nat. Med. (2007) 13:1324–32.
Soliman MM, Attia HF, Hussein MM. Protective Effect of N-Acetylcystiene Against Titanium Dioxide Nanoparticles Modulated Immune Responses in Male Albino Rats. Am. J. Immunol. (2013) 9:148–158.
Son G, Hines IN, Lindquist J, Schrum LW, Rippe RA. Inhibition of phosphatidylinositol 3-kinase signaling in hepatic stellate cells blocks the progression of hepatic fibrosis, Hepatology, (2009) 50(5): 1512–1523.
Stoka V, Turk B, Schendel SL, Kim TH, Cirman T, Snipas SL, Ellerby LM, Bredesen D, Freeze H, Abrahamson M, BroÈmme D, Krajewski S, Reed JC, Yin XM, Turk V, Salvesen GS. Lysosomal protease pathways to apoptosis: cleavage of Bid, not pro-caspases, is the most likely route. J. Biol. Chem. (2001) 276: 3149 - 3157.
Sun Y, Zhu D, Wang G, Wang D, Zhou H, Liu X, Jiang M, Liao L, Zhou Z, Hu J. Pro-Inflammatory Cytokine IL-1β Up-Regulates CXC Chemokine Receptor 4 via Notch and ERK Signaling Pathways in Tongue Squamous Cell Carcinoma. PLoS One. (2015) 10(7):e0132677.
Todkar K, Ilamathi HS, Germain M. Mitochondria and Lysosomes: Discovering Bonds. Front Cell Dev Biol. (2017)5:106.
van der Hilst CS, Ijtsma AJ, Slooff MJ, Tenvergert EM. Cost of Liver Transplantation A Systematic Review and Meta-Analysis Comparing the United States With Other OECD Countries. Medical care research and review : MCRR.(2008) 66: 3-22.
Villamil Giraldo AM, Fyrner T, Wennmalm S, Parikh AN, Öllinger K, Ederth T. Spontaneous Vesiculation and pH-Induced Disassembly of a Lysosomotropic Detergent: Impacts on Lysosomotropism and Lysosomal Delivery. Langmuir (2016) 32: 13566−13575.
Wang F, Bexiga MG, Anguissola S, Boya P, Simpson JC, Salvati A, Dawson KA. Time resolved study of cell death mechanisms induced by amine-modified polystyrene nanoparticles. Nanoscale (2013) 5:10868–76.
Werneburg NW, Guicciardi ME, Bronk SF, Gores GJ. Tumor necrosis factor-alpha-associated lysosomal permeabilization is cathepsin B dependent. Am. J. Physiol. Gastrointest. Liver Physiol. (2002) 283:G947–G956.
Winklhofer K, Haass C. Mitochondrial dysfunction in Parkinson's disease. Biochimica et Biophysica Acta (BBA) - Molecular Basis of Disease (2010) 1802: 29-44.
Wu DM, Lu J, Zheng YL, Zhang YQ, Hu B, Cheng W, Zhang ZF, Li MQ. Small interfering RNA-mediated knockdown of protein kinase C zeta attenuates domoic acid-induced cognitive deficits in mice. Toxicol. Sci. (2012) 128: 209-222.
Yang ND, Tan SH, Ng S1, Shi Y, Zhou J, Tan KS, Wong WS, Shen HM. Artesunate induces cell death in human cancer cells via enhancing lysosomal function and lysosomal degradation of ferritin. J. Biol. Chem. (2014) 289(48):33425-41.
Yamada T, Fujieda S, Yanagi S, Yamamura H, Inatome R, Yamamoto H, Igawa H, Saito H. IL-1 induced chemokine production through the association of Syk with TNF receptor-associated factor-6 in nasal fibroblast lines. J. Immunol. (2001) 167(1):283-8.
Zhou Q, Liu C, Liu W, Zhang H, Zhang R, Liu J, Zhang J, Xu C, Liu L, Huang S, Chen L. Rotenone induction of hydrogen peroxide inhibits mTOR-mediated S6K1 and 4E-BP1/eIF4E pathways, leading to neuronal apoptosis. Toxicol Sci. (2015) 143: 81-96.
Zimmermann K, Volkel D, Pable S, Lindner T, Kramberger F, Bahrami S, Scheiflinger F. Native versus recombinant high-mobility group B1 proteins: functional activity in vitro. Inflammation. (2004) 28:221–9.
Zimmermann HW, Seidler S, Nattermann J, Gassler N, Hellerbrand C, Zernecke A, Tischendorf JJ, Luedde T, Weiskirchen R, Trautwein C, Tacke F. Functional contribution of elevated circulating and hepatic non-classical CD14CD16 monocytes to inflammation and human liver fibrosis. PLoS One (2010) 5:e11049.